A biosynthetic gene cluster
Organism: Streptomyces lavendulae subsp. lavendulae (NCBI taxon 58340)
Biosynthetic class: other
Locus: AB516431.1
Annotation: completeness unknown, quality questionable.

Genes, in cluster order
- BAI70370.1: glycine-sarcosine methyltransferase. predicted role: biosynthetic, additional
- BAI70371.1: peptide synthase. predicted role: biosynthetic, additional; domain order AMP-binding
- BAI70372.1: cyanate hydratase
- BAI70373.1: hypothetical protein
- BAI70374.1: proline permease. predicted role: biosynthetic, additional
- dcsA (BAI70375.1): hypothetical protein
- dcsB (BAI70376.1): arginase
- dcsC (BAI70377.1): diaminopimelate epimerase
- dcsD (BAI70378.1): cysteine synthase. predicted role: biosynthetic, additional; domains PALP
- dcsE (BAI70379.1): homoserine O-acetyltransferase. predicted role: biosynthetic, additional; domains PF00561
- dcsF (BAI70380.1): short chain dehydrogenase. predicted role: biosynthetic, additional; domain order PKS_KR
- dcsG (BAI70381.1): hypothetical protein
- dcsH (BAI70382.1): hypothetical protein
- dcsI (BAI70383.1): D-alanyl-D-alanine ligase. predicted role: biosynthetic, additional; domains Dala_Dala_lig_N, Dala_Dala_lig_C
- dcsJ (BAI70384.1): membrane protein. predicted role: transport
- BAI70385.1: acetyltransferase. predicted role: biosynthetic, additional
- BAI70386.1: aminoglycoside phosphotransferase. predicted role: biosynthetic, additional; domains APH
- BAI70387.1: methyltransferase. predicted role: biosynthetic, additional; domains PCMT
- BAI70388.1: hypothetical protein
- BAI70389.1: lipoprotein
- BAI70390.1: transcriptional regulator
- BAI70391.1: hypothetical protein

References: PMID 20086163

This cluster makes cycloserine (MIBiG BGC0000896).

Compounds
- cycloserine: C3H6N2O2, 102.0429 Da; SMILES N[C@@H]1CONC1=O; bioactivity: antibacterial; database ids npatlas:NPA01237